# Transferred to 3.4.21.101
EC 3.4.23.33
Class: Hydrolases > Acting on peptide bonds (peptidases) > Aspartic endopeptidases

Comment:
Transferred entry: xanthomonapepsin. Now EC 3.4.21.101, xanthomonalisin

History:
EC 3.4.23.33 created 1992, deleted 2001
